MNXR134217: reaction in the MetaNetX namespace

Reaction: L-aspartate (MNXM1364497) = alpha-Amino acid (MNXM735847)
Not balanced or not checked.
Compounds:
- L-aspartate (MNXM1364497; chebi:29991), C4H6NO4, charge -1, SMILES [NH3+][C@@H](CC(=O)[O-])C(=O)[O-]
- alpha-Amino acid (MNXM735847; seedM:cpd03077), C2H4NO2*, charge 0, SMILES [*]C([NH3+])C(=O)[O-]

The same reaction in each source database:
- ModelSEED rxn00349: L-Aspartate = alpha-Amino acid
